Organism: Buchnera aphidicola subsp. Acyrthosiphon pisum (strain 5A)

Sub-pathway: N-acetyl-alpha-D-glucosamine 1-phosphate from alpha-D-glucosamine 6-phosphate (route II)
Step 2 of 2: Bifunctional protein GlmU, gene glmU (BUAP5A_027), UniProt B8D8J0, EC 2.7.7.23, 2.3.1.157
  alpha-D-glucosamine 1-phosphate + acetyl-CoA = N-acetyl-alpha-D-glucosamine 1-phosphate + CoA + H(+) [RHEA:13725]
  N-acetyl-alpha-D-glucosamine 1-phosphate + UTP + H(+) = UDP-N-acetyl-alpha-D-glucosamine + diphosphate [RHEA:13509]
  Cofactors: Mg(2+)
  Location: Cytoplasm
  Evidence for the pathway: by sequence model

Sub-pathway: UDP-N-acetyl-alpha-D-glucosamine from N-acetyl-alpha-D-glucosamine 1-phosphate
Step 1 of 1: Bifunctional protein GlmU, gene glmU (BUAP5A_027), UniProt B8D8J0, EC 2.7.7.23, 2.3.1.157
  alpha-D-glucosamine 1-phosphate + acetyl-CoA = N-acetyl-alpha-D-glucosamine 1-phosphate + CoA + H(+) [RHEA:13725]
  N-acetyl-alpha-D-glucosamine 1-phosphate + UTP + H(+) = UDP-N-acetyl-alpha-D-glucosamine + diphosphate [RHEA:13509]
  Cofactors: Mg(2+)
  Location: Cytoplasm
  Evidence for the pathway: by sequence model

Pathway: UDP-N-acetyl-alpha-D-glucosamine biosynthesis (nucleotide-sugar biosynthesis) in Buchnera aphidicola subsp. Acyrthosiphon pisum (strain 5A).
